Target: tyrosine kinase non receptor 2
Class: enzyme
Family: Ack family
Genes: human TNK2; mouse Tnk2; rat Tnk2

Ligands:
1. Approved drug: bosutinib (inhibitor, inhibition; pIC50 8.6; human; PMID 19039322)
2. NIK inhibitor 12f (inhibitor, inhibition; pIC50 6.7; human; PMID 32479083)
3. compound 30 [PMID: 17280833] (inhibitor, inhibition; pIC50 9.0; human; PMID 17280833)